Chrysophanol (cpd07204) in ModelSEED biochemistry

formula C15H10O4, charge 0, mass 254.0; SMILES Cc1cc(O)c2c(c1)C(=O)c1cccc(O)c1C2=O; InChIKey LQGUBLBATBMXHT-UHFFFAOYSA-N

Synonyms: 1,8-Dihydroxy-3-methylanthraquinone; 1,8-dihydroxy-3-methyl-9,10-anthracenedione; 1,8-dihydroxy-3-methyl-9,10-anthraquinone; 1,8-dihydroxy-3-methylanthraquinone; 3-methylchrysazin; 4,5-dihydroxy-2-methylanthraquinone; Chrysophanic acid; Chrysophansaeure

KEGG C10315; MetaCyc CPD-8216; ChEBI 3687

Formed in:
- NADPH + H+ + Emodin <=> H2O + NADP + Chrysophanol (rxn24899)
- O2 + Chrysarobin => H2O + Chrysophanol (rxn55646)
Consumed in:
- Chrysophanol => Emodin (rxn59471)